MNXR107128: D-sorbitol:(acceptor) 1-oxidoreductase

Reaction: Reduced acceptor (MNXM1102419) + alpha-L-sorbopyranose (MNXM1364097) = D-sorbitol (MNXM736685) + Acceptor (MNXM8975)
Not balanced or not checked.
EC numbers: 1.1.99.21 (D-sorbitol dehydrogenase (acceptor))

The same reaction in each source database:
- KEGG R01697 (D-sorbitol:(acceptor) 1-oxidoreductase): D-Sorbitol + Acceptor <=> L-Sorbose + Reduced acceptor
